AHCY (adenosylhomocysteinase)
Signalling relations curated in SPIKE. Organism: Homo sapiens.

Interacts with: MCC (Y2H) [PMID 17145710]; EIF1B (Y2H) [PMID 17145710]; BCAR3 (Y2H) [PMID 17145710, 17353931]; HLA-B (Y2H) [PMID 17145710, 17353931]; YWHAZ [PMID 15161933]; PINX1 (IP) [PMID 17353931]; PAK2 (Y2H) [PMID 17145710, 17353931]; TRAF6 (Y2H) [PMID 17145710, 17353931]